Clinical and Molecular Implications of Osteopontin in Heart Failure
Clinical and Molecular Implications of Osteopontin in Heart Failure. Argen Mamazhakypov, et al. Curr Issues Mol Biol. 2022 Aug;44(8):3573-3597. PMC9406846, F4

Osteopontin signaling in cardiac endothelial cells. A number of factors induce osteopontin (OPN) expression in cardiac endothelial cells including angiotensin-II (Ang-II), interleukin-1β (IL-1β), interferon-γ (IFN-γ), and dexamethasone (DEX). In turn, osteopontin regulates several cellular processes in cardiac endothelial cells via modulating certain signaling pathways. These pathways include osteopontin-induced vascular endothelial growth factor (VEGF) expression and subsequent VEGF-mediated expression of pro-angiogenic factors, inhibition of cardiac endothelial cell apoptosis via blocking mitochondria-mediated apoptosis pathway. Osteopontin signaling in cardiac endothelial cells results in increased apoptosis resistance, increased cell proliferation, and new vessels formation.

Automatic matches of the figure's words to Homo sapiens gene names (unchecked): ATR, ELK1, MTOR
